Pathway figure: Flux through the mevalonate pathway in cells depleted of sterol and/or nonsterol isoprenoids
Paper: UbiA prenyltransferase domain–containing protein-1 modulates HMG-CoA reductase degradation to coordinate synthesis of sterol and nonsterol isoprenoids. Marc M. Schumacher, et al. J Biol Chem. 2018 Jan 5;293(1):312-323. PMC5766919, F7
Text mining of the figure suggests these Homo sapiens genes: UBIAD1

Caption: Flux through the mevalonate pathway in cells depleted of sterol and/or nonsterol isoprenoids. Shown is a schematic representation of flux through the mevalonate pathway when cells are depleted of both sterol and nonsterol isoprenoids (A) or replete with sterols and depleted of nonsterol isoprenoids (B) as determined by Faust et al. ().
